Organism: Homo sapiens
EC: 3.6.4.10
Specific function: Molecular chaperone implicated in a wide variety of cellular processes, including protection of the proteome from stress, folding and transport of newly synthesized polypeptides, activation of proteolysis of misfolded proteins and the formation and dissociation of protein complexes. Plays a pivotal role in the protein quality control system, ensuring the correct folding of proteins, the re-folding of misfolded proteins and controlling the targeting of proteins for subsequent degradation (PubMed:21150129, PubMed:21148293, PubMed:24732912, PubMed:27916661, PubMed:23018488). This is achieved through cycles of ATP binding, ATP hydrolysis and ADP release, mediated by co-chaperones (PubMed:21150129, PubMed:21148293, PubMed:24732912, PubMed:27916661, PubMed:23018488, PubMed:12526792). The co-chaperones have been shown to not only regulate different steps of the ATPase cycle of HSP70, but they also have an individual specificity such that one co-chaperone may promote folding of a substrate while another may promote degradation (PubMed:21150129, PubMed:21148293, PubMed:24732912, PubMed:27916661, PubMed:23018488, PubMed:12526792). The affinity of HSP70 for polypeptides is regulated by its nucleotide bound state. In the ATP-bound form, it has a low affinity for substrate proteins. However, upon hydrolysis of the ATP to ADP, it undergoes a conformational change that increases its affinity for substrate proteins. HSP70 goes through repeated cycles of ATP hydrolysis and nucleotide exchange, which permits cycles of substrate binding and release. The HSP70-associated co-chaperones are of three types: J-domain co-chaperones HSP40s (stimulate ATPase hydrolysis by HSP70), the nucleotide exchange factors (NEF) such as BAG1/2/3 (facilitate conversion of HSP70 from the ADP-bound to the ATP-bound state thereby promoting substrate release), and the TPR domain chaperones such as HOPX and STUB1 (PubMed:24318877, PubMed:27474739, PubMed:24121476, PubMed:26865365). Plays a critical role in mitochondrial import, delivers preproteins to the mitochondrial import receptor TOMM70 (PubMed:12526792). Acts as a repressor of transcriptional activation. Inhibits the transcriptional coactivator activity of CITED1 on Smad-mediated transcription. Component of the PRP19-CDC5L complex that forms an integral part of the spliceosome and is required for activating pre-mRNA splicing. May have a scaffolding role in the spliceosome assembly as it contacts all other components of the core complex. Binds bacterial lipopolysaccharide (LPS) and mediates LPS-induced inflammatory response, including TNF secretion by monocytes (PubMed:10722728, PubMed:11276205). Participates in the ER-associated degradation (ERAD) quality control pathway in conjunction with J domain-containing co-chaperones and the E3 ligase STUB1 (PubMed:23990462). Interacts with VGF-derived peptide TLQP-21 (PubMed:28934328).
Domains: HSP70 (PF00012)

Pathways:
Antigen processing and presentation (map04612); Endocytosis (map04144); Estrogen signaling pathway (map04915); Legionellosis (map05134); Lipid and atherosclerosis (map05417); Longevity regulating pathway - multiple species (map04213); MAPK signaling pathway (map04010); Measles (map05162); Prion disease (map05020); Protein processing in endoplasmic reticulum (map04141); Spliceosome (map03040); Toxoplasmosis (map05145)

Associated metabolites:
Lipopolysaccharide

Gene Ontology:
Biological process: viral reproduction; cellular response to starvation; protein folding; negative regulation of transcription, DNA-dependent; neurotransmitter secretion; post-Golgi vesicle-mediated transport; mRNA splicing, via spliceosome; regulation of protein stability; cytokine-mediated signaling pathway; ATP metabolic process; regulation of cell cycle; response to unfolded protein; vesicle-mediated transport; regulation of mRNA stability; regulation of postsynapse organization; neutrophil degranulation; membrane organization; cellular response to unfolded protein; chaperone cofactor-dependent protein refolding; protein refolding; regulation of protein-containing complex assembly; chaperone-mediated autophagy; chaperone-mediated autophagy translocation complex disassembly; chaperone-mediated protein transport involved in chaperone-mediated autophagy; late endosomal microautophagy; negative regulation of supramolecular fiber organization; positive regulation by host of viral genome replication; positive regulation of mRNA splicing, via spliceosome; protein targeting to lysosome involved in chaperone-mediated autophagy; regulation of cellular response to heat; regulation of protein complex stability; regulation of protein import; slow axonal transport
Cellular component: cytosol; cytoplasm; extracellular vesicular exosome; plasma membrane; nucleus; lysosome; extracellular space; membrane; dendrite; perinuclear region of cytoplasm; extracellular region; nucleolus; lysosomal lumen; nucleoplasm; melanosome; late endosome; lysosomal membrane; terminal button; clathrin-sculpted gamma-aminobutyric acid transport vesicle membrane; spliceosomal complex; focal adhesion; glutamatergic synapse; presynaptic cytosol; blood microparticle; autophagosome; ribonucleoprotein complex; secretory granule lumen; ficolin-1-rich granule lumen; chaperone complex; glycinergic synapse; lumenal side of lysosomal membrane; photoreceptor ribbon synapse; postsynaptic cytosol; postsynaptic specialization membrane; Prp19 complex
Molecular function: ATP binding; RNA binding; chaperone binding; ATPase activity; enzyme binding; heat shock protein binding; cadherin binding; unfolded protein binding; C3HC4-type RING finger domain binding; G protein-coupled receptor binding; ubiquitin protein ligase binding; protein-macromolecule adaptor activity; phosphatidylserine binding; misfolded protein binding; protein folding chaperone; clathrin-uncoating ATPase activity; MHC class II protein complex binding

References:
PMID 15489334, PMID 19608861, PMID 19690332, PMID 19413330, PMID 17525332, PMID 17081065, PMID 16815975, PMID 1286667, PMID 15963462, PMID 17289661, PMID 9305631, PMID 14532270, PMID 20068231, PMID 22814378, PMID 23186163, PMID 21269460, PMID 24275569, PMID 25944712, PMID 14654843, PMID 24318877, PMID 25281747, PMID 25218447, PMID 16139798, PMID 24129315, PMID 25114211, PMID 3037489, PMID 11093761, PMID 8713105, PMID 1586970, PMID 9679980, PMID 9499401, PMID 11147964, PMID 10722728, PMID 12526792, PMID 15708368, PMID 15936278, PMID 17182002, PMID 17947705, PMID 18320024, PMID 19131338, PMID 21150129, PMID 20053985, PMID 20176811, PMID 21148293, PMID 23018488, PMID 24121476, PMID 23865999, PMID 23973223, PMID 23921388, PMID 23990462, PMID 24270810, PMID 24122553, PMID 24880125, PMID 24732912, PMID 25760597, PMID 27346687, PMID 26865365, PMID 27474739, PMID 27708256, PMID 28934328, PMID 27916661, PMID 19586912, PMID 19256508, PMID 21526763

Protein: Heat shock cognate 71 kDa protein (gene HSPA8, UniProt P11142, HMDBP13799); also called Heat shock 70 kDa protein 8, Lipopolysaccharide-associated protein 1, LAP-1, LPS-associated protein 1